EC 3.2.1.35: hyaluronoglucosaminidase (BRENDA) (part 10 of 10)
Reaction: hyaluronic acid hexasaccharide + H2O = hyaluronic acid disaccharide + hyaluronic acid tetrasaccharide

Names used (continued):
- HYL; Streptococcus agalactiae [Wang 2014]
- hylB; Streptococcus agalactiae [Wang 2014]
- jaagsiekte sheep retrovirus receptor; jaagsiekte sheep retrovirus [Vigdorovich 2005]
- LUCA-1; Homo sapiens [Jung 2010]
- LUCA-2; Homo sapiens [Jung 2010]
- Luca-3; Homo sapiens [Jung 2010]
- LUCA2; Homo sapiens [Andre 2011]
- MGEA5; Homo sapiens [Comtesse 2001]
- Neopermease (commercial preparation); Bos taurus [Spickenreither 2006]
- NNH1; Naja naja [Girish 2005b, Girish 2004]
- NNH2; Naja naja [Girish 2005a, Girish 2004]
- OTH; Ovis aries [Kobayashi 2006]
- PH-20; Macaca sp., Bos taurus, Homo sapiens [Li 2002, Chowpongpang 2004, Kaessler 2011]
- rHuPH20; Homo sapiens [Ganesh 2008]
- SFHYA1; Synanceia horrida [Ng 2005]
- SPAM1; Homo sapiens, Mus musculus, Bos taurus [Stern 2006, Kimura 2009, Park 2018]
- sperm hyaluronidase 1; Bos taurus [Park 2018]
- spreading factor; Naja naja, Homo sapiens [Girish 2004, Stern 2006]
- testicular HAse; Bos taurus [Okorukwu 2003]
- testicular hyaluronidase; Bos taurus [Okorukwu 2003]
- vitrase (commercial preparation); Ovis aries [Narayanan 2009]
- XKH1; Xenopus laevis [Reitinger 2001]

References:
[Comtesse 2001] Comtesse, N.; Maldener, E.; Meese, E. Identification of a nuclear variant of MGEA5, a cytoplasmic hyaluronidase and a beta-N-acetylglucosaminidase (2001), Biochem. Biophys. Res. Commun., 283, 634-640.
[Reitinger 2001] Reitinger, S.; Müllegger, J.; Lepperdinger, G. Xenopus kidney hyaluronidase-1 (XKH1), a novel type of membrane-bound hyaluronidase, solely degrades hyaluronan at neutral pH (2001), FEBS Lett., 505, 213-216.
[Li 2002] Li, M.W; Yudin, A.I.; Robertson, K.R.; Cherr, G.N.; Overstreet, J.W. Importance of glycosylation and disulfide bonds in hyaluronidase activity of macaque sperm surface PH-20 (2002), J. Androl., 23, 211-219.
[Okorukwu 2003] Okorukwu, O.; Vercruysse, K.P. Effects of ascorbic acid and analogs on the activity of testicular hyaluronidase and hyaluronan lyase on hyaluronan (2003), J. Enzyme Inhib. Med. Chem., 18, 377-382.
[Girish 2005a] Girish, K.S.; Kemparaju, K. A low molecular weight isoform of hyaluronidase: purification from Indian cobra (Naja naja) venom and partial characterization (2005), Biochemistry (Moscow), 70, 708-712.
[Girish 2005b] Girish, K.S.; Kemparaju, K. Inhibition of Naja naja venom hyaluronidase by plant-derived bioactive components and polysaccharides (2005), Biochemistry (Moscow), 70, 948-952.
[Girish 2004] Girish, K.S.; Shashidharamurthy, R.; Nagaraju, S.; Gowda, T.V.; Kemparaju, K. Isolation and characterization of hyaluronidase a "spreading factor" from Indian cobra (Naja naja) venom (2004), Biochimie, 86, 193-202.
[Chowpongpang 2004] Chowpongpang, S.; Shin, H.S.; Kim, E.K. Cloning and characterization of the bovine testicular PH-20 hyaluronidase core domain (2004), Biotechnol. Lett., 26, 1247-1252.
[Stern 2006] Stern, R.; Jedrzejas, M.J. Hyaluronidases: their genomics, structures, and mechanisms of action (2006), Chem. Rev., 106, 818-839.
[Ng 2005] Ng, H.C.; Ranganathan, S.; Chua, K.L.; Khoo, H.E. Cloning and molecular characterization of the first aquatic hyaluronidase, SFHYA1, from the venom of stonefish (Synanceja horrida) (2005), Gene, 346, 71-81.
[Vigdorovich 2005] Vigdorovich, V.; Strong, R.K.; Miller, A.D.; J. Virol. 79, 79-86 (2005) Expression and characterization of a soluble, active form of the jaagsiekte sheep retrovirus receptor, Hyal2
[Spickenreither 2006] Spickenreither, M.; Braun, S.; Bernhardt, G.; Dove, S.; Buschauer, A. Novel 6-O-acylated vitamin C derivatives as hyaluronidase inhibitors with selectivity for bacterial lyases (2006), Bioorg. Med. Chem. Lett., 16, 5313-5316.
[Kobayashi 2006] Kobayashi, S.; Ohmae, M.; Ochiai, H.; Fujikawa, S. A hyaluronidase supercatalyst for the enzymatic polymerization to synthesize glycosaminoglycans (2006), Chemistry, 12, 5962-5971.
[Ganesh 2008] Ganesh, S.; Gonzalez-Edick, M.; Gibbons, D.; Van Roey, M.; Jooss, K. Intratumoral coadministration of hyaluronidase enzyme and oncolytic adenoviruses enhances virus potency in metastatic tumor models (2008), Clin. Cancer Res., 14, 3933-3941.
[Kimura 2009] Kimura, M.; Kim, E.; Kang, W.; Yamashita, M.; Saigo, M.; Yamazaki, T.; Nakanishi, T.; Kashiwabara, S.; Baba, T. Functional roles of mouse sperm hyaluronidases, HYAL5 and SPAM1, in fertilization (2009), Biol. Reprod., 81, 939-947.
[Narayanan 2009] Narayanan, R.; Kuppermann, B.D. Hyaluronidase for pharmacologic vitreolysis (2009), Dev. Ophthalmol., 44, 20-25.
[Andre 2011] Andre, B.; Duterme, C.; Van Moer, K.; Mertens-Strijthagen, J.; Jadot, M.; Flamion, B. Hyal2 is a glycosylphosphatidylinositol-anchored, lipid raft-associated hyaluronidase (2011), Biochem. Biophys. Res. Commun., 411, 175-179.
[Kaessler 2011] Kaessler, A.; Olgen, S.; Jose, J. Autodisplay of catalytically active human hyaluronidase hPH-20 and testing of enzyme inhibitors (2011), Eur. J. Pharm. Sci., 42, 138-147.
[Jung 2010] Jung, Y.; Jung, M.Y.; Park, J.H.; Jung, G.C.; Hong, Y.S.; Yeom, C.H.; Lee, S. Production of human hyaluronidase in a plant-derived protein expression system: plant-based transient production of active human hyaluronidase (2010), Protein Expr. Purif., 74, 181-188.
[Wang 2014] Wang, Z.; Guo, C.; Xu, Y.; Liu, G.; Lu, C.; Liu, Y. Two novel functions of hyaluronidase from Streptococcus agalactiae are enhanced intracellular survival and inhibition of proinflammatory cytokine expression (2014), Infect. Immun., 82, 2615-2625.
[Park 2018] Park, C.; Kim, Y.H.; Lee, S.R.; Park, S.; Jung, Y.; Lee, Y.; Kim, J.S.; Eom, T.; Kim, J.S.; Lee, D.M.; Song, B.S.; Sim, B.W.; Kim, S.U.; Chang, K.T.; Kim, E. Characterization of recombinant bovine sperm hyaluronidase and identification of an important Asn-X-Ser/Thr motif for its activity (2018), J. Microbiol. Biotechnol., 28, 1547-1553 .